Kinetic measurements of one enzymatic reaction
Saccharomyces cerevisiae: alcohol dehydrogenase (NADP+) (EC 1.1.1.2). Source: Purification and characterization of a novel NADP-dependent branched-chain alcohol dehydrogenase from Saccharomyces cerevisiae (PMID 9327572).
  - forward direction; rate law Substrate inhibition; pH 6.7, 30 °C; Ki(Heptanal) 0.00117 M, kcat/Km(Heptanal) 2.4e+04 M^-1 s^-1, concentration(NADH) 0.00015 M, Km(Heptanal) 0.00425 M, kcat 101 s^-1

Reaction: NADH + H+ + Heptanal <-> NAD+ + Heptanol (SABIO-RK)